Reaction: (S)-3-methyl-2-oxopentanoate (MNXM1363845) + L-phenylalanine (MNXM741664) = L-isoleucine (MNXM728337) + 3-phenylpyruvate (MNXM730221)
Mass and charge balanced.
Compounds:
- (S)-3-methyl-2-oxopentanoate (MNXM1363845; chebi:35146), C6H9O3, charge -1, SMILES CC[C@H](C)C(=O)C(=O)[O-]
- L-phenylalanine (MNXM741664; chebi:58095), C9H11NO2, charge 0, SMILES [NH3+][C@@H](CC1=CC=CC=C1)C(=O)[O-]
- L-isoleucine (MNXM728337; chebi:58045), C6H13NO2, charge 0, SMILES CC[C@H](C)[C@H]([NH3+])C(=O)[O-]
- 3-phenylpyruvate (MNXM730221; chebi:18005), C9H7O3, charge -1, SMILES O=C([O-])C(=O)CC1=CC=CC=C1

The same reaction in each source database:
- ModelSEED: L-Phenylalanine + 3MOP = Phenylpyruvate + L-Isoleucine

Names: Aminotransferase; rll_37

Source identifiers: ModelSEED rxn11210
MetaNetX MNXR198554
